6-deoxocastasterone,NADPH---hemoprotein reductase:oxygen oxidoreductase (castasterone-forming)
KEGG reaction R10669

## Equation
6-Deoxocastasterone + 2 Oxygen + 2 [Reduced NADPH---hemoprotein reductase] <=> Castasterone + 3 H2O + 2 [Oxidized NADPH---hemoprotein reductase]

## Compounds
* H2O (C00001, H2O)
* Oxygen (C00007, O2)
* [Reduced NADPH---hemoprotein reductase] (C03024)
* [Oxidized NADPH---hemoprotein reductase] (C03161)
* Castasterone (C15794, C28H48O5)
* 6-Deoxocastasterone (C15802, C28H50O4)

## Substrate-product pairs
* Castasterone / 6-Deoxocastasterone (RC02079)

## Enzymes
* brassinosteroid 6-oxygenase (EC 1.14.14.179)
* (EC 1.14.-.-)

## Orthologs
* brassinosteroid 6-oxygenase (CYP85A1, BR6OX1, K09590): Arabidopsis BR6OX1
* brassinosteroid 6-oxygenase / brassinolide synthase (CYP85A2, BR6OX2, K12640): Arabidopsis BR6OX2

## Comment
* two-step reaction (see R07450+R07451)

## Cross-references
* RHEA: 70034
